(Glc)3 (Glc3Me)1 (Glc4,6Pyr)1
KEGG glycan G07220

Properties
- Mass: 912.8
- Composition: (Glc)3 (Glc3Me)1 (Glc4,6Pyr)1

Comment
- Pyr:1-carboxyethylidene (pyruvic acid acetal)

Cross-references
- CCSD
- GlyTouCan: G10265II
- JCGGDB: JCGG-STR000297
